Isoquinoline alkaloid biosynthesis in an unnamed organism
Subsystem of iKS1317 (BioModels BIOMD0000001087), a genome-scale metabolic model of an unnamed organism. It holds 1 reaction and 5 genes.
The model assigns no subsystems; reactions are grouped by the KEGG pathway of their KEGG reaction, so a group may be only a fragment of its pathway.

reaction | equation | compartment | EC | gene rule | PMID
TYRTA: tyrosine transaminase | 2-Oxoglutarate + L-Tyrosine ⇌ 3-(4-Hydroxyphenyl)pyruvate + L-Glutamate | cytoplasm | 2.6.1.9 | SCI39.06 [SCO1859] or SCO2053 or SCO3944 or SCO4645 or SCH10.36 [SCO3658] | -

Genes: SCI39.06, SCO2053, SCO3944, SCO4645, SCH10.36